Phosphatidylethanolamine biosynthesis in Bacillus cytotoxicus (strain DSM 22905 / CIP 110041 / 391-98 / NVH 391-98)

Class: Phospholipid metabolism

Sub-pathway: phosphatidylethanolamine from CDP-diacylglycerol
Step 2 of 2: Phosphatidylserine decarboxylase proenzyme, gene psd (Bcer98_3064), UniProt A7GT32, EC 4.1.1.65
  a 1,2-diacyl-sn-glycero-3-phospho-L-serine + H(+) = a 1,2-diacyl-sn-glycero-3-phosphoethanolamine + CO2 [RHEA:20828]
  Cofactors: pyruvate
  Location: Cell membrane; Peripheral membrane protein
  Evidence for the pathway: by sequence model
